Organism: Homo sapiens

Regulation collected from pathway and interaction resources:
CSNK2A1 (Casein kinase II subunit alpha) activates [this gene product] [HINT, HPRD, HPRD-phos, IntAct, Kinexus, PhosphoNetworks, PhosphoPoint, PhosphoSite, SIGNOR, iPTMnet, phosphoELM; PMID 11327722, 11602581, 23752268, 32707033, 35271311, 17287340, 18452278, 18669648, 18767875, 19413330, 19415658, 19651622, 20068231, 20166139, 22113938, 17081983]
CSNK2A2 (Casein kinase II subunit alpha') activates [this gene product] [HINT, HPRD, HPRD-phos, NetworKIN, PhosphoPoint, PhosphoSite, SIGNOR, iPTMnet, phosphoELM; PMID 11602581, 32707033, 17287340, 18452278, 18669648, 18767875, 19413330, 19415658, 19651622, 20068231, 20166139, 17081983, 17570479]
CCND1 (G1/S-specific cyclin-D1) acts on [this gene product] [ACSN; PMID 10385618, 10498883, 10778858, 11520855, 7736585, 9190208, 9315635, 9425340, 9736735]
CCND1+CDK6+CDKN1A complex activates [this gene product] [SPIKE; PMID 10778858, 11520855, 18319725, 7736585, 9190208, 9425340]
ING1 (Inhibitor of growth protein 1) activates [this gene product] [HINT, HPRD, SPIKE; PMID 12015309, 23752268, 33961781, 15451426, 20574448, 16713569]
EHMT2 (Histone-lysine N-methyltransferase EHMT2) acts on [this gene product] [HINT, InnateDB, IntAct, dbPTM; PMID 16287849, 23752268, 26028330, 33961781, 18438403]
MECOM (Histone-lysine N-methyltransferase MECOM) activates [this gene product] [HINT, HPRD, InnateDB, SPIKE, Wang; PMID 11552981, 35271311, 11568182, 23858473, 16713569]
E2F1 (Transcription factor E2F1) activates [this gene product] [BioGRID, HINT, SIGNOR, Wang; PMID 17980157, 9468139, 9468140, 23213415]
HDAC3 (Histone deacetylase 3) activates [this gene product] [HPRD, SIGNOR, SPIKE; PMID 10944117, 11302704, 23213415, 16189514]
ING2 (Inhibitor of growth protein 2) activates [this gene product] [HINT, SPIKE; PMID 23752268, 33961781, 35271311, 20574448]
MDM2 (E3 ubiquitin-protein ligase Mdm2) inhibits [this gene product] [HINT, HPRD, NetPath, SIGNOR, Wang; PMID 12426395, 33985974, 15640443, 26832969]
NR3C1 (Glucocorticoid receptor) activates [this gene product] [BioGRID, InnateDB, SIGNOR; PMID 15826950, 16762839, 18028994, 18762022]
PPARG (Peroxisome proliferator-activated receptor gamma) inhibits [this gene product] [BioGRID, HINT, SIGNOR; PMID 21151932, 16407282, 18619497, 16431920]
UBE2I (SUMO-conjugating enzyme UBC9) activates [this gene product] [ACSN, HINT, HPRD, HPRD-phos, Wang; PMID 12820959, 15340381, 11960997, 24068740]
DDX5 (Probable ATP-dependent RNA helicase DDX5) activates [this gene product] [BioGRID, SIGNOR, SPIKE; PMID 20022962, 17369852, 15298701]
BAZ2A+SMARCA5 complex activates [this gene product] [SPIKE; PMID 16678107, 18616426]
BCL3 (B-cell lymphoma 3 protein) activates [this gene product] [BioGRID, HPRD, SIGNOR; PMID 16306601, 15469820]
BCOR (BCL-6 corepressor) activates [this gene product] [HPRD, SIGNOR, SPIKE; PMID 10898795, 16713569]
ATR (Serine/threonine-protein kinase ATR) acts on [this gene product] [SPIKE; PMID 17478428]
CHFR (E3 ubiquitin-protein ligase CHFR) inhibits [this gene product] [SIGNOR; PMID 19182791]
CSNK1A1 (Casein kinase I isoform alpha) acts on [this gene product] [Kinexus; PMID 11602581]
CUL3+KCTD11 complex inhibits [this gene product] [SPIKE; PMID 20081843]
EGFR (Epidermal growth factor receptor) acts on [this gene product] [PhosphoSite, Sparser; PMID 33976119]
HSF1 (Heat shock factor protein 1) activates [this gene product] [SPIKE; PMID 19793920]
NKX3-1 (Homeobox protein Nkx-3.1) inhibits [this gene product] [SIGNOR, SPIKE; PMID 16697957]
PBK (Lymphokine-activated killer T-cell-originated protein kinase) activates [this gene product] [SIGNOR; PMID 29896413]
PPP1CA (Serine/threonine-protein phosphatase PP1-alpha catalytic subunit) activates [this gene product] [SPIKE; PMID 17008050]
RCHY1 (RING finger and CHY zinc finger domain-containing protein 1) inhibits [this gene product] [SPIKE; PMID 16914734]
SENP1 (Sentrin-specific protease 1) activates (majority of sources) or inhibits [this gene product] [HPRD, SPIKE, Wang; PMID 15199155]
SMARCAD1 (SWI/SNF-related matrix-associated actin-dependent regulator of chromatin subfamily A containing DEAD/H box 1) activates [this gene product] [SIGNOR; PMID 21549307]
SPHK2 (Sphingosine kinase 2) inhibits [this gene product] [SPIKE; PMID 19729656]
TFAP4 (Transcription factor AP-4) activates [this gene product] [SIGNOR; PMID 19505873]
TRIM28 (Transcription intermediary factor 1-beta) inhibits [this gene product] [BioGRID, Wang; PMID 21669397]
TSHZ3 (Teashirt homolog 3) activates [this gene product] [SIGNOR; PMID 19343227]
ZNF420 (Zinc finger protein 420) activates [this gene product] [SPIKE; PMID 19377469]
Signalling regulators without a cited paper, each inhibits [this gene product]: CDK5, CDKN2A [Wang]
Signalling regulators without a cited paper, each activates [this gene product]: NSD2, NUP153, NUP210, NUP214, NUP62, RANBP2, RANGAP1, RUNX1, SMURF1, SUMO1 [Wang]
MTA1 (Metastasis-associated protein MTA1) induces transcription of [this gene product] [GEREDB, TRRUST; PMID 16511565, 23791785]
DNMT1 (DNA (cytosine-5)-methyltransferase 1) induces transcription of [this gene product] [TRRUST, DoRothEA confidence D; PMID 24475290]
EZH2 (Histone-lysine N-methyltransferase EZH2) represses transcription of [this gene product] [TRRUST; PMID 20132185]
FLI1 (Friend leukemia integration 1 transcription factor) induces transcription of [this gene product] [TRRUST, DoRothEA confidence D; PMID 24058639]
FOXP3 (Forkhead box protein P3) regulates transcription of [this gene product] [HTRIdb; PMID 20554955]
NFKB1 (Nuclear factor NF-kappa-B p105 subunit) induces transcription of [this gene product] [TRRUST, DoRothEA confidence D; PMID 23027620]
RELA (Transcription factor p65) induces transcription of [this gene product] [RegNetwork, TRED, TRRUST, DoRothEA confidence A; PMID 23027620]
RFX1 (MHC class II regulatory factor RFX1) induces transcription of [this gene product] [ARACNe-GTEx, TRRUST, DoRothEA confidence D; PMID 16464847]
SATB1 (DNA-binding protein SATB1) induces transcription of [this gene product] [TRRUST, DoRothEA confidence D; PMID 15713622]
YY1 (Transcriptional repressor protein YY1) induces transcription of [this gene product] [TRRUST, DoRothEA confidence D; PMID 11532945]
Transcription factors without a cited paper, each regulates transcription of [this gene product]: FOS [HOCOMOCO, KEGG, PAZAR, DoRothEA confidence C]
hsa-miR-34a targets the mRNA of [this gene product] [miRTarBase; PMID 23836017, 26035691, 28123637]
hsa-miR-449 targets the mRNA of [this gene product] [miRTarBase; PMID 21418558, 25405810]
hsa-miR-874-3p targets the mRNA of [this gene product] [miRTarBase; PMID 23558898, 33732332]
hsa-miR-125a-3p targets the mRNA of [this gene product] [miRTarBase; PMID 33790607]
hsa-miR-449b-5p targets the mRNA of [this gene product] [miRTarBase; PMID 21418558]
hsa-miR-520d* targets the mRNA of [this gene product] [miRTarBase; PMID 32950972]
hsa-miR-520h targets the mRNA of [this gene product] [miRTarBase; PMID 24316511]
hsa-miR-570 targets the mRNA of [this gene product] [miRTarBase; PMID 36120375]
24756910 inhibits [this gene product] [SIGNOR; PMID 20143778]
6445533 inhibits [this gene product] [SIGNOR; PMID 15171259]
6918328 inhibits [this gene product] [SIGNOR; PMID 20139990]
6918848 inhibits [this gene product] [SIGNOR; PMID 31908417]
Small molecules without a cited paper, each acts on [this gene product]: 30323, 5311, 5352062, 6918638, 6918837 [CancerDrugsDB]
Phosphorylation at Tyr72 by EGFR [PhosphoSite, Sparser; PMID 33976119]
Ubiquitination at Lys74 by MDM2 [SIGNOR; PMID 26832969]
Phosphorylation at Ser421 by CSNK2A2 [HPRD, KEA, PhosphoSite, SIGNOR, phosphoELM; PMID 11602581, 17287340, 18452278, 18669648, 18767875, 19413330, 19415658, 19651622, 20068231, 20166139, 17081983, 17570479]; CSNK2A1 [HPRD, KEA, PhosphoNetworks, PhosphoSite, SIGNOR, phosphoELM; PMID 11602581, 17287340, 18452278, 18669648, 18767875, 19413330, 19415658, 19651622, 20068231, 20166139, 17081983]; CSNK1A1 [KEA; PMID 11602581]
Phosphorylation at Ser423 by CSNK2A2 [HPRD, KEA, PhosphoSite, SIGNOR, phosphoELM; PMID 11602581, 17287340, 18452278, 18669648, 18767875, 19413330, 19415658, 19651622, 20068231, 20166139, 17081983, 17570479]; CSNK2A1 [HPRD, KEA, PhosphoNetworks, PhosphoSite, SIGNOR, phosphoELM; PMID 11602581, 17287340, 18452278, 18669648, 18767875, 19413330, 19415658, 19651622, 20068231, 20166139, 17081983]
Methylation at Lys432 by EHMT2 [dbPTM; PMID 18438403]
Sumoylation at Lys444 by UBE2I [HPRD; PMID 11960997]
Binding partners, no direction known: APPL1 [HINT, Lit-BM-17; PMID 15016378, 19686092, 25241761]; ARID4A [HINT, HPRD, SPIKE; PMID 23752268, 33961781, 35271311, 10490602]; ARID5B [HINT, IntAct; PMID 23752268, 26496610, 33961781, 35271311]; BCL11B [HINT, InnateDB, IntAct, SPIKE; PMID 16091750, 17245431, 23752268, 33961781]; BRCA1 [HPRD, SPIKE; PMID 10220405, 16713569]; BRMS1 [HINT, HPRD, IntAct, SPIKE; PMID 15451426, 16919237, 21258344, 23752268, 26496610, 33961781, 17145710]; BRMS1L [HINT, HPRD; PMID 23752268, 26496610, 33961781, 35271311, 15451426]; C16orf87 [HINT, IntAct; PMID 23752268, 33961781, 35271311]; CDYL [HINT, HPRD; PMID 12947414, 23752268, 33961781]; CHD3 [HINT, IntAct; PMID 23752268, 26496610, 28977666, 33961781, 35271311]; CHD4 [BioGRID, HINT, HPRD, IntAct; PMID 20693977, 27616479, 10220385, 21258344, 23752268, 28977666, 33961781, 35271311, 9790534, 9804427]; CIR1 [SPIKE, Wang; PMID 9874765]; CTBP2 [HINT, Wang; PMID 33961781, 35271311]; CTNNB1 [BioGRID, HINT, InnateDB, SPIKE; PMID 19166851, 10958684]; DAXX [HINT, HPRD, Lit-BM-17, MPPI, SPIKE; PMID 10669754, 12529400, 24550390]; DDB2 [BioGRID, HPRD, SPIKE; PMID 26255936, 8602529, 16189514]; DDX17 [HPRD, SPIKE; PMID 15298701, 16189514]; DHX30 [HPRD, SPIKE; PMID 17255935]; DNMT1 [BioGRID, HINT, HPRD; PMID 17707923, 22274925, 17934516, 17967891, 27593931, 10615135]; DNMT3A [HPRD, SPIKE; PMID 11350943, 16682412]; DNMT3B [HINT, HPRD; PMID 15120635, 16331260, 12202768]; DNMT3L [HINT, HPRD, SPIKE; PMID 12177302, 12202768, 16189514]; E2F4 [DIP, Wang; PMID 9724731]; E4F1 [BioGRID, HINT, SPIKE; PMID 21666599, 12730668]; EED [HINT, HPRD, SPIKE; PMID 10581039, 11124122, 22439931, 17145710]; EZH2 [HPRD, SPIKE; PMID 10581039, 16189514]; FKBP3 [HPRD, SPIKE; PMID 11532945, 16189514]; GFI1 [InnateDB, SPIKE; PMID 16287849, 12874834]; GFI1B [SPIKE; PMID 12874834]; [this gene product] [HINT, HPRD, NetPath; PMID 10898795, 14645126, 15138260, 9150135, 10199400, 11226163, 11564889, 9694793, 9858615]
Binding partners, no direction known: HDAC2 [Cui2007, HINT, HPRD, IntAct, Lit-BM-17, NetPath, SPIKE, Wang; PMID 11739383, 17956988, 19703393, 21258344, 22416134, 23752268, 26496610, 33961781, 35271311, 9150135, 11287668, 15451426, 9520398, 25241761, 10444591, 10581039, 11102443, 11466315, 11564889, 11777905, 11919195, 12032298, 12920132, 15297431, 15987735, 17894944, 18059533, 19041848, 19182791, 20388487, 21670149, 9790534, 9804427, 9885572, 16713569]; HDAC9 [HINT, HPRD; PMID 10487760, 15711539, 12590135]; HEY2 [HPRD, SPIKE; PMID 11486045, 16189514]; HIF1A [HINT, HPRD, InnateDB, SPIKE; PMID 11641274, 16511565, 17273746]; HIF1AN [HPRD, SPIKE; PMID 11641274, 16189514]; HR [BioGRID, HPRD; PMID 11641275, 19819974]; HUS1 [HPRD, Lit-BM-17, SPIKE; PMID 10846170, 16189514]; IKZF1 [HPRD, SPIKE; PMID 10357820, 16189514]; KDM1A [HINT, HPRD; PMID 17687328, 19703393, 21258344, 23752268, 26496610, 33961781, 35271311, 12493763]; KLF11 [HPRD, SPIKE; PMID 11438660, 16713569]; MAGEA1 [HPRD, NetPath; PMID 15316101]; MBD2 [HINT, HPRD; PMID 10444591, 21258344, 23752268, 26496610, 27593931, 33264408, 33961781, 35271311, 10471499]; MBD3 [HINT, HPRD, IntAct, Lit-BM-17, SPIKE; PMID 10444591, 12124384, 21258344, 23752268, 24048479, 25123934, 26496610, 33961781, 35271311, 11102443, 16428440, 17827154, 19041848, 21670149]; MBD3L2 [HINT, InnateDB; PMID 15701600, 33961781]; MEF2D [Cui2007, Wang]; MEN1 [SPIKE; PMID 16997566]; MIER1 [HINT, HPRD, IntAct; PMID 12482978, 18451879, 21258344, 23752268, 33961781, 35271311]; MORF4L2 [HPRD, SPIKE; PMID 14506250, 17145710]; MTA1 [HINT, HPRD, IntAct, SPIKE; PMID 11146623, 16511565, 18451879, 21258344, 23752268, 23791785, 26028330, 26496610, 27098840, 27109927, 29997244, 33264408, 33961781, 35271311, 10840944, 16189514]; MTA2 [HINT, IntAct; PMID 17956988, 18451879, 19703393, 20127688, 21258344, 23752268, 26496610, 28179136, 33961781, 35271311]; NCOR2 [HPRD, NetPath, SPIKE, Wang; PMID 11739383, 9694793, 17145710]; NFKB1 [HPRD, IntAct, Lit-BM-17, SPIKE; PMID 11931769, 14678988, 25241761, 12972430, 17827154, 24448807, 17145710]; NFKBIA [HINT, HPRD, InnateDB; PMID 12972430, 15536134]; NR0B2 [HINT, Wang; PMID 15835920, 17895379]; NR2E3 [HPRD, SPIKE; PMID 17255935]; NR2F2 [HPRD, SPIKE; PMID 10704340]; NRIP1 [HINT, HPRD, SPIKE; PMID 11006275, 11285237, 15060175, 16189514]; PCNA [HPRD, SPIKE; PMID 11929879, 16713569]; PEX14 [HPRD, SPIKE; PMID 11863372, 16189514]; PHB1 [HPRD, SPIKE; PMID 12466959, 16713569]
Binding partners, no direction known: PHB2 [HINT, HPRD; PMID 15140878, 15173318]; PHF12 [HINT, HPRD; PMID 23752268, 26496610, 33961781, 11390640]; PHF21A [HINT, HPRD, SPIKE; PMID 15325272, 23752268, 33961781, 35271311, 16189514]; PIAS3 [HPRD, SPIKE; PMID 14691252, 16189514]; PIAS4 [HINT, HPRD; PMID 12904571, 14981544]; PML [HINT, HPRD, Lit-BM-17, SPIKE; PMID 11259576, 11430826, 18644863, 25812002, 16713569]; PPARD [HPRD, SPIKE; PMID 11867749, 16189514]; PTMA [HPRD, SPIKE; PMID 12634383, 16713569]; PWWP2A [HINT, IntAct; PMID 23752268, 26496610, 33961781, 35271311]; RAD9A [HPRD, SPIKE; PMID 10846170, 16189514]; RAP1A [HPRD, InnateDB; PMID 15207703]; RB1 [BioGRID, DIP, ELM, HINT, HPRD, InnateDB, IntAct, KEGG, LMPID, SPIKE, Wang; PMID 10615135, 21900881, 9988677, 22366686, 22615382, 9468139, 9468140, 9724731, 10496602, 16118215, 35716663, 9491888, 10228159, 10734134, 10779361, 10888886, 10891495, 11447271, 11684023, 11896613, 15003538, 15485920, 16766265, 23752268, 29997244, 16189514]; RBBP4 [HINT, HPRD, IntAct, SPIKE, Wang; PMID 10220385, 10734134, 11470869, 19703393, 21258344, 23752268, 33961781, 35271311, 9150135, 11302704, 12091390, 12943729, 15451426, 16713569]; RBBP7 [HINT, HPRD, IntAct, SPIKE, Wang; PMID 17255935, 19703393, 21258344, 23752268, 26496610, 33961781, 35271311, 9150135, 15451426, 17145710]; RBL1 [DIP, ELM, HINT, HPRD, SPIKE, Wang; PMID 9724731, 10496602, 16118215, 35716663, 9468139, 9468140, 9491888, 16189514]; RBL2 [DIP, HPRD, NetPath, SPIKE, Wang; PMID 9724731, 10969803, 9858615]; RCOR1 [BioGRID, HINT, IntAct, SPIKE; PMID 17938259, 12192000, 17939992, 17956988, 18806873, 19497860, 19703393, 21258344, 23752268, 26496610, 33961781, 35271311, 17145710]; RERE [BioGRID, HINT; PMID 17150957, 23752268, 26496610, 33961781]; RFC4 [HPRD, SPIKE; PMID 12045192, 16189514]; RFX1 [BioGRID, SPIKE; PMID 16464847, 17630394, 17145710]; RUNX1T1 [HPRD, Lit-BM-17, SPIKE; PMID 15333839, 11533236, 17389244, 25241761, 9819405, 12874834, 16713569]; SALL1 [HINT, HPRD; PMID 33961781, 35271311, 11836251]; SAP18 [HPRD, SPIKE, Wang; PMID 9150135, 16189514]; SAP30 [HINT, HPRD, SPIKE, Wang; PMID 15451426, 21258344, 23752268, 26496610, 33961781, 35271311, 9651585, 16713569]; SATB1 [BioGRID, HPRD, SPIKE; PMID 15713622, 12374985, 16189514]; SATB2 [BioGRID, HINT; PMID 18333962, 35271311]; SETDB1 [HPRD, SPIKE; PMID 12398767, 16189514]; SIN3A [BioGRID, HINT, HPRD, IntAct, NetPath, Wang; PMID 15695521, 10220385, 15451426, 16331260, 17956988, 21258344, 23752268, 25314079, 26496610, 33961781, 35271311, 9150133, 9150134, 11682623, 12612053]; SIN3B [HINT, HPRD, Wang; PMID 23752268, 24951594, 26496610, 33961781, 35271311, 11959842]; SINHCAF [HINT, IntAct; PMID 23752268, 26496610, 33961781, 35271311]
Binding partners, no direction known: SMAD7 [HINT, Wang; PMID 15831498, 19049980]; SMARCE1 [HINT, SPIKE; PMID 12192000, 35271311, 17145710]; SP1 [BioGRID, HINT, HPRD, Lit-BM-17, SPIKE; PMID 15155736, 18948152, 20385359, 21636851, 12665570, 12847090, 16121030, 18003922, 11896613, 11909966, 10409740, 11517158, 12091390, 12176973, 12200149, 15528196, 15557281, 15713621, 15722551, 16478997, 16734381, 17894944, 17906119, 18059533, 18850004, 19062177, 20072153, 16713569]; SPEN [HPRD, SPIKE; PMID 11331609, 16713569]; STAT2 [HPRD, InnateDB; PMID 14645718]; STAT3 [HINT, HPRD, InnateDB, NetPath, SPIKE, Wang; PMID 15653507, 22750444, 15870198, 16285960]; SUDS3 [HINT, HPRD; PMID 11909966, 23752268, 26496610, 33961781, 35271311]; SUV39H1 [HINT, HPRD, SPIKE; PMID 11788710, 12711603, 10873456, 17145710]; TGIF1 [CancerCellMap, HPRD, NetPath, Wang; PMID 11226163, 18511908, 10199400, 11682623]; TOP2A [HPRD, Lit-BM-17; PMID 11136718, 11062478]; TOP2B [HINT, HPRD, Lit-BM-17; PMID 11062478, 11136718]; TPD52L1 [HPRD, SPIKE; PMID 16169070]; TXNIP [HINT, HPRD; PMID 12821938, 20826751]; ZBTB16 [HINT, HPRD, InnateDB, IntAct, SPIKE; PMID 15467736, 16024608, 19523849, 23898169, 29997244, 37398436, 9486654, 9627120, 9765306, 32814053, 16189514]; ZNF516 [HINT, IntAct; PMID 23752268, 28947780, 33961781, 35271311]

Intercellular roles and location: intracellular, receptor
SIGNOR pathways: Prostate Cancer
NetPath pathways: Androgen receptor (AR); Epidermal growth factor receptor (EGFR); Interleukin-6 (IL-6); Notch; TNF-related weak inducer of apoptosis (TWEAK); Transforming growth factor beta (TGF-beta) receptor; Tumor necrosis factor (TNF) alpha

Target: HDAC1
Identifier: Q13547
Protein name: Histone deacetylase 1